Equation: 5-dehydro-4-deoxy-D-glucuronate = 3-deoxy-D-glycero-2,5-hexodiulosonate
Left side:
- 5-dehydro-4-deoxy-D-glucuronate: CHEBI:17117; formula C6H7O6, charge -1; SMILES O=C[C@H](O)[C@@H](O)CC(=O)C(=O)[O-]
Right side:
- 3-deoxy-D-glycero-2,5-hexodiulosonate [3-deoxy-D-glycero-hexo-2,5-diulosonate]: CHEBI:29071; formula C6H7O6, charge -1; SMILES O=C([O-])C(=O)C[C@H](O)C(=O)CO
Reaction SMILES (left to right): [H]C(=O)[C@H](O)[C@@H](O)CC(=O)C(=O)[O-]>>O=C([O-])C(=O)C[C@H](O)C(=O)CO
Status: approved, chemically balanced.

Enzymes curated in Swiss-Prot (93 proteins, 90 organisms):
- Agrobacterium fabrum (strain C58 / ATCC 33970) (Agrobacterium tumefaciens (strain C58)): kduI (Q8UB75; by sequence model)
- Bacillus licheniformis (strain ATCC 14580 / DSM 13 / JCM 2505 / CCUG 7422 / NBRC 12200 / NCIMB 9375 / NCTC 10341 / NRRL NRS-1264 / Gibson 46): kduI (Q65E69; by sequence model)
- Bacillus pumilus (strain SAFR-032): kduI (A8FI32; by sequence model)
- Bacillus subtilis (strain 168): kduI (P50843)
- Bacteroides fragilis (strain ATCC 25285 / DSM 2151 / CCUG 4856 / JCM 11019 / LMG 10263 / NCTC 9343 / Onslow / VPI 2553 / EN-2): kduI (Q5LJ16; by sequence model)
- Bacteroides fragilis (strain YCH46): kduI (Q650K4; by sequence model)
- Bacteroides thetaiotaomicron (strain ATCC 29148 / DSM 2079 / JCM 5827 / CCUG 10774 / NCTC 10582 / VPI-5482 / E50): kduI2 (Q8A0B5); kduI1 (Q8A2S4)
- Burkholderia cenocepacia (strain ATCC BAA-245 / DSM 16553 / LMG 16656 / NCTC 13227 / J2315 / CF5610) (Burkholderia cepacia (strain J2315)): kduI (B4EH54; by sequence model)
- Caldicellulosiruptor bescii (strain ATCC BAA-1888 / DSM 6725 / KCTC 15123 / Z-1320) (Anaerocellum thermophilum): kduI (B9MNC2; by sequence model)
- Caulobacter vibrioides (strain ATCC 19089 / CIP 103742 / CB 15) (Caulobacter crescentus): kduI (Q9A873; by sequence model)
- Caulobacter vibrioides (strain NA1000 / CB15N) (Caulobacter crescentus): kduI (B8H5V5; by sequence model)
- Cereibacter sphaeroides (strain ATCC 17023 / DSM 158 / JCM 6121 / CCUG 31486 / LMG 2827 / NBRC 12203 / NCIMB 8253 / ATH 2.4.1.) (Rhodobacter sphaeroides): kduI (Q3J0N0; by sequence model)
- Cereibacter sphaeroides (strain ATCC 17025 / ATH 2.4.3) (Rhodobacter sphaeroides): kduI (A4WV81; by sequence model)
- Cereibacter sphaeroides (strain ATCC 17029 / ATH 2.4.9) (Rhodobacter sphaeroides): kduI (A3PLM1; by sequence model)
- Cereibacter sphaeroides (strain KD131 / KCTC 12085) (Rhodobacter sphaeroides): kduI (B9KKM8; by sequence model)
- Cronobacter sakazakii (strain ATCC BAA-894) (Enterobacter sakazakii): kduI (A7MPJ5; by sequence model)
- Dickeya dadantii (strain 3937) (Erwinia chrysanthemi (strain 3937)): kduI (Q05529)
- Edwardsiella ictaluri (strain 93-146): kduI (C5BFL5; by sequence model)
- Enterobacter sp. (strain 638): kduI (A4WE30; by sequence model)
- Enterococcus faecalis (strain ATCC 700802 / V583): kduI2 (Q832G5); kduI1 (Q838L9)
- Escherichia coli (strain 55989 / EAEC): kduI (B7LF20; by sequence model)
- Escherichia coli (strain ATCC 8739 / DSM 1576 / NBRC 3972 / NCIMB 8545 / WDCM 00012 / Crooks): kduI (B1IU01; by sequence model)
- Escherichia coli (strain K12 / DH10B): kduI (B1XED7; by sequence model)
- Escherichia coli (strain K12 / MC4100 / BW2952): kduI (C5A0C6; by sequence model)
- Escherichia coli (strain K12): kduI (Q46938)
- Escherichia coli (strain SE11): kduI (B6I6W8; by sequence model)
- Escherichia coli (strain SMS-3-5 / SECEC): kduI (B1LR41; by sequence model)
- Escherichia coli (strain UTI89 / UPEC): kduI (Q1R7G9; by sequence model)
- Escherichia coli O127:H6 (strain E2348/69 / EPEC): kduI (B7UHR2; by sequence model)
- Escherichia coli O139:H28 (strain E24377A / ETEC): kduI (A7ZQV1; by sequence model)
- Escherichia coli O157:H7: kduI (Q8X6I8)
- Escherichia coli O157:H7 (strain EC4115 / EHEC): kduI (B5Z4G1; by sequence model)
- Escherichia coli O17:K52:H18 (strain UMN026 / ExPEC): kduI (B7N775; by sequence model)
- Escherichia coli O45:K1 (strain S88 / ExPEC): kduI (B7MM49; by sequence model)
- Escherichia coli O6:H1 (strain CFT073 / ATCC 700928 / UPEC): kduI (Q8FE97)
- Escherichia coli O6:K15:H31 (strain 536 / UPEC): kduI (Q0TDY9; by sequence model)
- Escherichia coli O7:K1 (strain IAI39 / ExPEC): kduI (B7NVY9; by sequence model)
- Escherichia coli O8 (strain IAI1): kduI (B7LY99; by sequence model)
- Escherichia coli O81 (strain ED1a): kduI (B7MZE3; by sequence model)
- Escherichia coli O9:H4 (strain HS): kduI (A8A3X7; by sequence model)
- Formosa agariphila (strain DSM 15362 / KCTC 12365 / LMG 23005 / KMM 3901 / M-2Alg 35-1): kduI (T2KN98; by sequence model)
- Halalkalibacterium halodurans (strain ATCC BAA-125 / DSM 18197 / FERM 7344 / JCM 9153 / C-125) (Bacillus halodurans): kduI (Q9KAX0; by sequence model)
- Kineococcus radiotolerans (strain ATCC BAA-149 / DSM 14245 / SRS30216): kduI (A6W4E9; by sequence model)
- Lachnoclostridium phytofermentans (strain ATCC 700394 / DSM 18823 / ISDg) (Clostridium phytofermentans): kduI (A9KNI2; by sequence model)
- Lachnospira eligens (strain ATCC 27750 / DSM 3376 / VPI C15-48 / C15-B4) (Eubacterium eligens): kduI (C4Z0J8; by sequence model)
- Lacticaseibacillus casei (strain BL23) (Lactobacillus casei): kduI (B3WB42; by sequence model)
- Lacticaseibacillus paracasei (strain ATCC 334 / BCRC 17002 / CCUG 31169 / CIP 107868 / KCTC 3260 / NRRL B-441) (Lactobacillus paracasei): kduI (Q034I2; by sequence model)
- Levilactobacillus brevis (strain ATCC 367 / BCRC 12310 / CIP 105137 / JCM 1170 / LMG 11437 / NCIMB 947 / NCTC 947) (Lactobacillus brevis): kduI (Q03U25; by sequence model)
- Oceanobacillus iheyensis (strain DSM 14371 / CIP 107618 / JCM 11309 / KCTC 3954 / HTE831): kduI (Q8EMM9; by sequence model)
- Opitutus terrae (strain DSM 11246 / JCM 15787 / PB90-1): kduI (B1ZP50)
- Paraburkholderia phytofirmans (strain DSM 17436 / LMG 22146 / PsJN) (Burkholderia phytofirmans): kduI (B2T4U5; by sequence model)
- Pectobacterium carotovorum subsp. carotovorum (Erwinia carotovora subsp. carotovora): kduI (Q9XB53; by sequence model)
- Phenylobacterium zucineum (strain HLK1): kduI (B4RGF4; by sequence model)
- Rhizobium meliloti (strain 1021) (Ensifer meliloti) (Sinorhizobium meliloti): kduI2 (Q92V09); kduI1 (Q930T2)
- Salmonella agona (strain SL483): kduI (B5F4W4; by sequence model)
- Salmonella choleraesuis (strain SC-B67): kduI (Q57K99; by sequence model)
- Salmonella dublin (strain CT_02021853): kduI (B5FUC8; by sequence model)
- Salmonella enteritidis PT4 (strain P125109): kduI (B5QWV0; by sequence model)
- Salmonella gallinarum (strain 287/91 / NCTC 13346): kduI (B5RDZ4; by sequence model)
- Salmonella heidelberg (strain SL476): kduI (B4TGS4; by sequence model)
- Salmonella newport (strain SL254): kduI (B4T512; by sequence model)
- Salmonella paratyphi A (strain AKU_12601): kduI (B5BFI4; by sequence model)
- Salmonella paratyphi A (strain ATCC 9150 / SARB42): kduI (Q5PEP3; by sequence model)
- Salmonella paratyphi B (strain ATCC BAA-1250 / SPB7): kduI (A9N3I7; by sequence model)
- Salmonella paratyphi C (strain RKS4594): kduI (C0PXK7; by sequence model)
- Salmonella schwarzengrund (strain CVM19633): kduI (B4TUN8; by sequence model)
- Salmonella typhi: kduI (Q8Z3Z9; by sequence model)
- Salmonella typhimurium (strain LT2 / SGSC1412 / ATCC 700720): kduI (Q8ZM98; by sequence model)
- Shigella boydii serotype 18 (strain CDC 3083-94 / BS512): kduI (B2TYP7; by sequence model)
- Shigella boydii serotype 4 (strain Sb227): kduI (Q31XE5; by sequence model)
- Shigella flexneri: kduI (Q83QB2; by sequence model)
- Shigella flexneri serotype 5b (strain 8401): kduI (Q0T121; by sequence model)
- Shigella sonnei (strain Ss046): kduI (Q3YY15; by sequence model)
- Shouchella clausii (strain KSM-K16) (Alkalihalobacillus clausii): kduI (Q5WJC2; by sequence model)
- Tolumonas auensis (strain DSM 9187 / NBRC 110442 / TA 4): kduI (C4LDM6; by sequence model)
- Xanthomonas campestris pv. campestris (strain 8004): kduI (Q4V0C6; by sequence model)
- Xanthomonas campestris pv. campestris (strain ATCC 33913 / DSM 3586 / NCPPB 528 / LMG 568 / P 25): kduI (Q8PE32; by sequence model)
- Xanthomonas campestris pv. campestris (strain B100): kduI (B0RLD0; by sequence model)
- Xanthomonas citri pv. citri (strain 306): kduI (Q8PR01; by sequence model)
- Xanthomonas euvesicatoria pv. vesicatoria (strain 85-10) (Xanthomonas campestris pv. vesicatoria): kduI (Q3BZD0; by sequence model)
- Yersinia enterocolitica serotype O:8 / biotype 1B (strain NCTC 13174 / 8081): kduI (A1JMF5; by sequence model)
- Yersinia pestis: kduI (Q8ZFH8; by sequence model)
- Yersinia pestis (strain Pestoides F): kduI (A4TLE6; by sequence model)
- Yersinia pestis bv. Antiqua (strain Angola): kduI (A9R0C4; by sequence model)
- Yersinia pestis bv. Antiqua (strain Antiqua): kduI (Q1C713; by sequence model)
- Yersinia pestis bv. Antiqua (strain Nepal516): kduI (Q1CIE6; by sequence model)
- Yersinia pseudotuberculosis serotype I (strain IP32953): kduI (Q669X6; by sequence model)
- Yersinia pseudotuberculosis serotype IB (strain PB1/+): kduI (B2K682; by sequence model)
- Yersinia pseudotuberculosis serotype O:1b (strain IP 31758): kduI (A7FHE3; by sequence model)
- Yersinia pseudotuberculosis serotype O:3 (strain YPIII): kduI (B1JJ01; by sequence model)

Literature: PMID:23437267, PMID:16152643, PMID:1766386

Enzyme classification: EC 5.3.1.17, 5-dehydro-4-deoxy-D-glucuronate isomerase
Gene Ontology function: GO:0008697 4-deoxy-L-threo-5-hexosulose-uronate ketol-isomerase activity
Cross-references: EcoCyc 5.3.1.17-RXN; MetaCyc 5.3.1.17-RXN; KEGG R04383
Rhea entry RHEA:23896.
